Intracellular Ca2+ cycling and associated signaling pathway in cardiomyocytes
Altered intracellular Ca2+ handling in heart failure. Masafumi Yano, et al. J Clin Invest. 2005 Mar 1;115(3):556-564. PMC1052007, Figure 1

Intracellular Ca2+ cycling and associated signaling pathway in cardiomyocytes. On a beat-by-beat basis, a calcium transient is evoked by the initial influx of a small amount of Ca2+ through the LTCC and the subsequent large-scale Ca2+ release from the SR through the RyR. During diastole, cytosolic Ca2+ is taken up into the SR by the PLN-regulated SERCA2a pump. β receptor–mediated PKA stimulation regulates this Ca2+ cycling by phosphorylating LTCC, RyR, and PLN. In normal hearts, sympathetic stimulation activates β1-adrenergic receptor, which in turn stimulates the production of cAMP by adenylyl cyclase and thereby activates PKA. PKA phosphorylates PLN and RyR, both of which contribute to an increased intracellular Ca2+ transient and enhanced cellular contractility (pink zone signal). PP1 and PP2A regulate the dephosphorylation process of these Ca2+regulatory proteins (RyR, PLN, LTCC) (blue zone signaling). Activation of the Gαq-coupled receptors (angiotensin II receptor, endothelin 1 receptor, or α-adrenergic receptor) activates PLC, which in turn activates PKC-α. The PKC-α phosphorylates I-1, augmenting the activity of PP1 and causing hypophosphorylation of PLB. The PLB hypophosphorylation inhibits SERCA2a activity, thereby decreasing SR Ca2+ uptake. The increased Ca2+ level in the cytosol activates CAMKII, which affects the functions of RyR and PLN. Activation or deactivation of these molecules at a node in the signaling cascade affects beat-by-beat Ca2+ cycling, and such maneuvers have recently been highlighted as potential new therapeutic strategies against HF. α, G protein subunit α; β, G protein subunit β; γ, G protein subunit γ; AC, adenylyl cyclase; PLC, phospholipase C.
